Pathway figure: Roles of p53 and PTEN signaling pathways in the regulation of autophagy
Paper: The Role of Autophagy in Gastric Cancer Chemoresistance: Friend or Foe?. Jing-Li Xu, et al. Front Cell Dev Biol. 2020;8:621428. PMC7744622, F4
Automatic matches of the figure's words to Homo sapiens gene names (unchecked): PTEN, TSC2, TSC1, MTOR, MLST8, RHEB, ATG7, ULK1, ATG13, ATG101, AMBRA1, ATG14, DAPK1, MAP1B, TIGAR
Automatic matches of the figure's words to Mus musculus gene names (unchecked): Pten, Tsc2, Tsc1, Mtor, Mlst8, Rheb, Atg7, Ulk1, Atg13, Atg101, Ambra1, Atg14, Dapk1, Map1b, Tigar

Caption: The roles of p53 and PTEN signaling pathways in the regulation of autophagy. (1) p53 pathway: nuclear p53 can induce autophagy through Sestrin1/Sestrin2-AMPK-TSC1/TSC2 complex-mTOR. DRAM is a downstream target of p53 facilitating autophagy. Furthermore, p53 can induce DAPK1 to phosphorylate Beclin-1 or bind to MAP1B to inhibit autophagy. However, cytoplasmic p53 blocks AMPK, TIGAR, and Beclin-1 to inhibit autophagy. (2) PTEN pathway: PTEN has crosstalk with other signal pathways. PTEN can induce autophagy through the PTEN/AKT/FOXO3a/Atg7 pathway, independent of mTOR and Beclin-1. Additionally, PTEN blocks the release of cytochrome c to induce autophagy.
